Reaction catalysed:
- putrescine + pyruvate = 4-aminobutanal + L-alanine
Rhea reactions: putrescine + pyruvate = 4-aminobutanal + L-alanine (RHEA:30707)
Cofactors recorded on its proteins: pyridoxal 5'-phosphate (1)
Pathways recorded on its proteins:
- Amine and polyamine degradation; putrescine degradation; 4-aminobutanal from putrescine (transaminase route) (1)

Swiss-Prot proteins (1 in 1 organisms):
- Pseudomonas aeruginosa (strain ATCC 15692 / DSM 22644 / CIP 104116 / JCM 14847 / LMG 12228 / 1C / PRS 101 / PAO1): spuC (Q9I6J2)

This is EC 2.6.1.113, putrescine--pyruvate transaminase.
Class: Transferases (EC 2.-.-.-) > Transferring nitrogenous groups (EC 2.6.-.-) > Transaminases (EC 2.6.1.-)
Comments:
- The enzyme, studied in the bacterium Pseudomonas aeruginosa, participates in a putrescine degradation pathway. cf. EC 2.6.1.82.
